S-methyl-1-thioxylulose 5-phosphate methylthiotransferase
EC 2.8.4.6
Class: Transferases > Transferring sulfur-containing groups > Transferring alkylthio groups
Systematic name: S-methyl-1-thio-D-xylulose 5-phosphate:glutathione methylthiotransferase
Also called: 1-methylthioxylulose 5-phosphate sulfurylase (incorrect)

Reaction
S-methyl-1-thio-D-xylulose 5-phosphate + glutathione = 1-deoxy-D-xylulose 5-phosphate + S-(methylsulfanyl)glutathione

Reactions in KEGG
S-Methyl-1-thio-D-xylulose 5-phosphate + Glutathione <=> 1-Deoxy-D-xylulose 5-phosphate + S-(Methylsulfanyl)glutathione (R12946)

Substrates
S-methyl-1-thio-D-xylulose 5-phosphate; glutathione

Products
1-deoxy-D-xylulose 5-phosphate; S-(methylsulfanyl)glutathione

Pathways
Cysteine and methionine metabolism (map00270)
Metabolic pathways (map01100)

Comment
The enzyme, characterized from the bacterium Rhodospirillum rubrum, belongs to the cupin superfamily and contains a manganese ion. It participates in an anaerobic salvage pathway that restores methionine from S-methyl-5'-thioadenosine. The enzyme was assayed in vitro using L-dithiothreitol instead of glutathione.

Orthologs
S-methyl-1-thioxylulose 5-phosphate methylthiotransferase (cupin, K01767)

History
EC 2.8.4.6 created 2021

References
Erb TJ et al. A RubisCO-like protein links SAM metabolism with isoprenoid biosynthesis. Nat Chem Biol 8:926-32 (2012) PMID:23042035
Warlick BP et al. 1-methylthio-D-xylulose 5-phosphate methylsulfurylase: a novel route to 1-deoxy-D-xylulose 5-phosphate in Rhodospirillum rubrum. Biochemistry 51:8324-6 (2012) PMID:23035785
Cho K et al. Integration of untargeted metabolomics with transcriptomics reveals active metabolic pathways. Metabolomics 11:503-17 (2015) PMID:25705145
